EIF3A: pathway-derived functional interactions
Reactome functional interaction network. Organism: Homo sapiens.

EIF3A is acted on by [activation, same complex, shared input] EIF1AX.
EIF3A is acted on by [activation, shared input] EIF5.
EIF3A is acted on by [activation] CASP1, CASP10, CASP3, CASP5, CASP6, CASP7, CASPASE-9C, RPS6KB1.
EIF3A is functionally linked, without direction, to [predicted, same reaction] EIF1.
EIF3A is functionally linked, without direction, to [same complex, same reaction, shared input] EIF2S1.
EIF3A is functionally linked, without direction, to [same complex, shared input] AAG1, EIF2S2, EIF2S3, EIF2S3B, EIF4A1, EIF4A2, EIF4B, EIF4E, EIF4G1, EIF4H, FAU, PABPC1, PTBP1, RPL13A, RPS10, RPS11, RPS12, RPS13, RPS14, RPS15, RPS15A, RPS16, RPS17, RPS18, RPS19, RPS2, RPS20, RPS21, RPS23, RPS24, RPS25, RPS26, RPS27, RPS27A, RPS28, RPS29, RPS3, RPS3A, RPS4X, RPS4Y1, RPS5, RPS6, RPS7, RPS8, RPS9, RPSA.
EIF3A is functionally linked, without direction, to [same complex] EIF3B, EIF3C, EIF3D, EIF3E, EIF3F, EIF3G, EIF3H, EIF3I, EIF3J, EIF3K, EIF3L, EIF3M.
EIF3A is functionally linked, without direction, to [same reaction] CASP2.